Galactose metabolism in Latilactobacillus sakei subsp. sakei (strain 23K) (Lactobacillus sakei subsp. sakei)

Class: Carbohydrate metabolism

Member: Galactose-1-phosphate uridylyltransferase, gene galT (LCA_0766), UniProt Q93MM1, EC 2.7.7.12
  alpha-D-galactose 1-phosphate + UDP-alpha-D-glucose = alpha-D-glucose 1-phosphate + UDP-alpha-D-galactose [RHEA:13989]
  Location: Cytoplasm
  Evidence for the pathway: by sequence model
